calyculin A
Rattus norvegicus, Comparative Toxicogenomics Database, MeSH C059041

Calyculin A results in increased phosphorylation of protein:
- Rps6kb1 (PMID 15342961)
- Slc12a2 (PMID 14630635)

Calyculin A results in decreased activity of protein:
- Aanat (PMID 11442772)

Calyculin A results in increased phosphorylation of protein alternative form:
- Shc1 (PMID 19168439)

Interactions in context:
- calyculin A inhibits the reaction [diphenylditelluride results in decreased phosphorylation of GFAP protein] (PMID 21863293)
- calyculin A promotes the reaction [Lithium Chloride results in increased phosphorylation of GSK3B protein] (PMID 12813129)
- [calyculin A results in increased phosphorylation of MYL9 protein] which results in decreased secretion of REN protein (PMID 9618396)
- calyculin A inhibits the reaction [diphenylditelluride results in decreased phosphorylation of NEFL protein] (PMID 21863293)
- calyculin A inhibits the reaction [diphenylditelluride results in decreased phosphorylation of NEFM protein] (PMID 21863293)
- calyculin A inhibits the reaction [ML 7 results in increased secretion of REN protein] (PMID 9618396)
- [calyculin A results in increased phosphorylation of SLC12A2 protein] inhibits the reaction [Bumetanide inhibits the reaction [SLC12A2 protein results in increased uptake of Rubidium]] (PMID 14630635)
- calyculin A inhibits the reaction [diphenylditelluride results in decreased phosphorylation of VIM protein] (PMID 21863293)

Effects on cell and tissue processes:
- calyculin A inhibits the reaction [PPP1R9A protein modified form results in increased filopodium assembly], in HEK293 Cells (PMID 12052877)
- calyculin A results in increased positive regulation of vasoconstriction, in Tail, Arteries (PMID 11964372)
- Rotenone inhibits the reaction [calyculin A results in increased positive regulation of vasoconstriction], in Tail, Arteries (PMID 11964372)
- calyculin A affects regulation of cytosolic calcium ion concentration, in Tail, Arteries (PMID 11964372)
